sort1b (ZFIN:ZDB-GENE-030131-7447)
Organism: Danio rerio
Type: Gene Ontology causal activity model

Annotated activities:
- sort1b acts causally upstream of or within cellular response to xenobiotic stimulus [direct assay: PMID 18618001]